Class: ligand-gated ion channel

Members:
1. ENaCαβγ, subunit ENaC α|ENaC β|ENaC γ
2. ENaC α: SCNN1A (sodium channel epithelial 1 subunit alpha)
3. ENaC β: SCNN1B (sodium channel epithelial 1 subunit beta)
4. ENaC γ: SCNN1G (sodium channel epithelial 1 subunit gamma)
5. ENaC δ: SCNN1D (sodium channel epithelial 1 subunit delta)

Target family: Epithelial sodium channel (ENaC)